Glycerophospholipid metabolism in Salmonella paratyphi A (strain ATCC 9150 / SARB42)

Class: Membrane lipid metabolism

Member: Glycerol-3-phosphate dehydrogenase [NAD(P)+], gene gpsA (SPA3552), UniProt Q5PBZ6, EC 1.1.1.94
  dihydroxyacetone phosphate + NADH + H(+) => sn-glycerol 3-phosphate + NAD(+) [RHEA:11092]
  dihydroxyacetone phosphate + NADPH + H(+) => sn-glycerol 3-phosphate + NADP(+) [RHEA:11096]
  Location: Cytoplasm
  Function: Catalyzes the reduction of the glycolytic intermediate dihydroxyacetone phosphate (DHAP) to sn-glycerol 3-phosphate (G3P), the key precursor for phospholipid synthesis.
  Evidence for the pathway: by sequence model
